Berberine
Equus caballus, Comparative Toxicogenomics Database, MeSH D001599

Berberine results in decreased activity of protein:
- BCHE (PMID 31194956)
